Organism: Neisseria polysaccharea

Sub-pathway: chorismate from D-erythrose 4-phosphate and phosphoenolpyruvate
Step 4 of 7: Shikimate dehydrogenase (NADP(+)), gene aroE, UniProt P95399, EC 1.1.1.25
  shikimate + NADP(+) = 3-dehydroshikimate + NADPH + H(+) [RHEA:17737]
  Evidence for the pathway: by sequence model

Pathway: chorismate biosynthesis (metabolic intermediate biosynthesis) in Neisseria polysaccharea.
